Catecholamine biosynthetic pathway
Disulfiram Attenuates Drug-Primed Reinstatement of Cocaine Seeking via Inhibition of Dopamine β-Hydroxylase. Jason P Schroeder, et al. Neuropsychopharmacology. 2010 Nov;35(12):2440-2449. PMC2956132, F1

Catecholamine biosynthetic pathway. Because DBH converts DA to NE in noradrenergic neurons, inhibition of DBH is unique in its ability to decrease NE while increasing DA.

Candidate Mus musculus genes, from OCR of the figure and alias matching: Th, da, Dbh
